TLE2 (transducin-like enhancer of split 2 (E(sp1) homolog, Drosophila))
Signalling relations curated in SPIKE. Organism: Homo sapiens.

- Interacts with: DDB1 (Y2H) [PMID 17145710]; TLE1 (IP) [PMID 16189514]; CUL4B (Y2H) [PMID 17145710]; PRDM1 (IP) [PMID 16713569]